F11r (MGI:MGI:1321398)
Organism: Mus musculus
Type: Gene Ontology causal activity model

Annotated activities:
- F11r acts causally upstream of or within cell adhesion (occurs in trophectoderm) [direct assay: PMID 15494378]
- F11r acts causally upstream of or within epithelial cell differentiation (occurs in trophectoderm; results in acquisition of features of epithelial cell) [direct assay: PMID 15494378]
- F11r acts causally upstream of or within epithelial cell differentiation (occurs in trophectoderm; results in acquisition of features of early embryonic cell (metazoa)) [direct assay: PMID 15494378]
- F11r has protein binding [physical interaction: PMID 11689568]
Other statements:
- F11r (located in bicellular tight junction (part of trophectoderm; part of early embryonic cell (metazoa))) [mutant phenotype: PMID 15494378]
- F11r (located in bicellular tight junction (part of trophectoderm; part of epithelial cell)) [mutant phenotype: PMID 15494378]